TLE5 (TLE family member 5, transcriptional modulator)
Homo sapiens, CollecTRI

Content: signed transcription factor to target gene interactions collected from curated and text-mined resources

Activated targets (2):
- LEF1 (lymphoid enhancer binding factor 1): TRRUST; PMID 20676368
- RND3 (Rho family GTPase 3): TRRUST; PMID 23546594

Repressed targets (1):
- BCL2 (BCL2 apoptosis regulator): GOA; PMID 15006356

Targets with no sign in the literature, counted as activated by default (1):
- EPHA3 (EPH receptor A3): TRRUST; PMID 20676368
